LAGE3 (L antigen family, member 3)
Signalling relations curated in SPIKE. Organism: Homo sapiens.

Interacts with: OSGEP (Y2H) [PMID 17145710, 17353931]; IKBKE (Y2H) [PMID 17145710, 17353931]; HLA-B (Y2H) [PMID 17145710, 17353931]